Reaction: 1H-Indole-3-acetic acid, 2,3-dihydro-3-hydroxy-2-oxo- + Glucosylated-Glucose-Acceptors = a dioxindole-3-acetyl-3-O-hexose + a non glucosylated D-glucose acceptor
Not balanced or not checked.
Compounds:
- 1H-Indole-3-acetic acid, 2,3-dihydro-3-hydroxy-2-oxo- (MNXM4577; chebi:181565), C10H9NO4, charge 0, SMILES O=C(O)CC1(O)C(=O)NC2=C1C=CC=C2
- Glucosylated-Glucose-Acceptors (MNXM731054; seedM:cpd27171), C6H11O6*, charge 0, SMILES [*]OC1O[C@H](CO)[C@@H](O)[C@H](O)[C@H]1O
- a dioxindole-3-acetyl-3-O-hexose (MNXM51117; metacycM:Dioxindole-3-Acetyl-3-O-hexoses), C16H18NO9, charge -1, SMILES O=C([O-])CC1(O[C@@H]2OC(CO)C(O)C(O)C2O)C(=O)NC2=C1C=CC=C2
- a non glucosylated D-glucose acceptor (MNXM96067; metacycM:Non-Glucosylated-Glucose-Acceptors), H4O*, charge 0, SMILES [H]O[*]([H])([H])[H]

The same reaction in each source database:
- ModelSEED: 3-OH-2-oxindole-3-acetate + Glucosylated-Glucose-Acceptors = Dioxindole-3-Acetyl-3-O-hexoses + Non-Glucosylated-Glucose-Acceptors

Names: RXN-9131.c

Source identifiers: ModelSEED rxn25381
MetaNetX MNXR177419
